Possible Homo sapiens genes, matched automatically to the figure's text: TNFSF14, DNAH8, WDTC1, ATP8A2, DECR1

Caption: Key components are a carbon fixation cycle, a mechanism to take up external electrons and the proton-pumping rhodopsins photosystem.
Paper: Integrated In Silico Analysis of Pathway Designs for Synthetic Photo-Electro-Autotrophy. Michael Volpers, et al. PLoS One. 2016;11(6):e0157851. PMC4919048, F1
Pathway figure: Integrated In Silico Analysis of Pathway Designs for Synthetic Photo-Electro-Autotrophy
